MNXR164908: phospholipase A1

Reaction: a fatty acid + an N-arachidonoyl-1-lysophosphatidylethanolamine = an N-arachidonoyl-phosphatidylethanolamine + H2O
Not balanced or not checked.
Compounds:
- a fatty acid (MNXM739618; metacycM:Fatty-Acids), CO2*, charge -1, SMILES [*]C(=O)[O-]
- an N-arachidonoyl-1-lysophosphatidylethanolamine (MNXM743949; metacycM:N-Arachidonoyl-1-lyso-PE), C26H42NO8P*, charge -1, SMILES [*]C(=O)O[C@H](CO)COP(=O)([O-])OCCNC(=O)CCC/C=C\C/C=C\C/C=C\C/C=C\CCCCC
- an N-arachidonoyl-phosphatidylethanolamine (MNXM743956; metacycM:N-arachidonoyl-PE), C27H41NO9P*2, charge -1, SMILES [*]C(=O)OC[C@H](COP(=O)([O-])OCCNC(=O)CCC/C=C\C/C=C\C/C=C\C/C=C\CCCCC)OC([*])=O
- H2O (WATER; mnx:WATER), H2O, charge 0, SMILES [H]O[H]
EC numbers: 3.1.1.32 (phospholipase A1)

The same reaction in each source database:
- MetaCyc RXN-20560: an N-arachidonoyl-phosphatidylethanolamine + H2O => an N-arachidonoyl-1-lysophosphatidylethanolamine + a fatty acid + H+
